microRNA: hsa-miR-3921
Species: Mus musculus
Database: miRTarBase
Content: experimentally tested microRNA to target interactions; genes are those of the organism named

Weak evidence from HITS-CLIP聽, PMID 24038734 (1):
- Slfn5 (schlafen 5)
